TNFRSF25
Organism: Homo sapiens
Protein name: Tumor necrosis factor receptor superfamily member 25

Ligands in cell-cell communication lists:
- TNFSF15 (Tumor necrosis factor ligand superfamily member 15): listed by CellChatDB (via LIANA), CellChatDB v2, CellPhoneDB (via LIANA), CellPhoneDB v5, CellTalkDB, Cellinker (via LIANA), ConnectomeDB2025, Guide to Pharmacology (via LIANA), HPMR (via LIANA), ICELLNET (via LIANA), ICELLNET v2, LIANA consensus, LRdb, NicheNet v1, NicheNet v2, OmniPath ligrecextra, Qiao 2014, Ramilowski 2015, connectomeDB2020, iTALK; VEGI signalling; secreted signaling; KEGG: hsa04060; Signaling by Tumor necrosis factor; ligand-receptor; Cytokine: TNF; plasma membrane; secreted ligand; literature supported; stimulation; PMID 11239407, 11911831, 14585074, 21300286, 20403353
- TNFSF12 (Tumor necrosis factor ligand superfamily member 12): listed by CellPhoneDB (via LIANA), CellPhoneDB v5, CellTalkDB, Cellinker (via LIANA), LIANA consensus, LRdb, NicheNet v1, NicheNet v2, OmniPath ligrecextra, Pavlicev 2017, Qiao 2014, Ramilowski 2015, iTALK; Signaling by Tumor necrosis factor; ligand-receptor; literature supported; PMID 11094155
- PRNP (Alternative prion protein): listed by Cellinker (via LIANA), NicheNet v2
- CD5 (T-cell surface glycoprotein CD5): listed by Cellinker (via LIANA)